MNXR169470: reaction in the MetaNetX namespace

Reaction: (5S)-hydroperoxy-(18R)-hydroxy-(6E,8Z,11Z,14Z,16E)-eicosapentaenoate (MNXM162725) = (5S,6S)-epoxy-(18R)-hydroxy-(7E,9E,11Z,14Z,16E)-eicosapentaenoate (MNXM38418) + H2O (WATER)
Mass and charge balanced.
Compounds:
- (5S)-hydroperoxy-(18R)-hydroxy-(6E,8Z,11Z,14Z,16E)-eicosapentaenoate (MNXM162725; chebi:132218), C20H29O5, charge -1, SMILES CC[C@@H](O)/C=C/C=C\C/C=C\C/C=C\C=C\[C@H](CCCC(=O)[O-])OO
- (5S,6S)-epoxy-(18R)-hydroxy-(7E,9E,11Z,14Z,16E)-eicosapentaenoate (MNXM38418; chebi:132219), C20H27O4, charge -1, SMILES CC[C@@H](O)/C=C/C=C\C/C=C\C=C\C=C\[C@@H]1O[C@H]1CCCC(=O)[O-]
- H2O (WATER; mnx:WATER), H2O, charge 0, SMILES [H]O[H]

The same reaction in each source database:
- Rhea 50268: (5S)-hydroperoxy-(18R)-hydroxy-(6E,8Z,11Z,14Z,16E)-eicosapentaenoate = (5S,6S)-epoxy-(18R)-hydroxy-(7E,9E,11Z,14Z,16E)-eicosapentaenoate + H2O
